EC 4.1.2.25: dihydroneopterin aldolase (BRENDA) (part 2 of 2)
Reaction: 7,8-dihydroneopterin = 6-(hydroxymethyl)-7,8-dihydropterin + glycolaldehyde

Wang, Y.; Scherperel, G.; Roberts, K.D.; Jones, A.D.; Reid, G.E.; Yan, H. A point mutation converts dihydroneopterin aldolase to a cofactor-independent oxygenase (2006), J. Am. Chem. Soc., 128, 13216-13223.
Organisms: Escherichia coli, Staphylococcus aureus
Substrates and products: 7,8-dihydroneopterin -> 6-hydroxymethyl-7,8-dihydropterin + glycolaldehyde [Staphylococcus aureus, Escherichia coli]
Variants: Y53F (the mutation converts the enzyme to a cofactor-independent oxygenase, which generates mainly 7,8-dihydroxanthopterin) [Escherichia coli]; Y54F (the mutation converts the enzyme to a cofactor-independent oxygenase, which generates mainly 7,8-dihydroxanthopterin) [Staphylococcus aureus]
Purification: DEAE-cellulose column chromatography and Bio-Gel A-0.5m gel filtration [Escherichia coli]; Ni-NTA column chromatography and Bio-Gel A-0.5m gel filtration [Staphylococcus aureus]
Names used: DHNA [Staphylococcus aureus, Escherichia coli]

Blaszczyk, J.; Li, Y.; Gan, J.; Yan, H.; Ji, X. Structural basis for the aldolase and epimerase activities of Staphylococcus aureus dihydroneopterin aldolase (2007), J. Mol. Biol., 368, 161-169.
Organisms: Staphylococcus aureus
Protein: folB (P56740) (folB (P56740): bifunctional epimerase, EC 5.1.99.8, and aldolase)
Substrates and products: 7,8-dihydroneopterin -> 6-hydroxymethyl-7,8-dihydropterin + glycolaldehyde; enzyme catalyzes both the conversion of 7,8-dihydroneopterin to 6-hydroxymethyl-7,8-dihydropterin and the epimerization of 7,8-dihydroneopterin to 7,8-dihydromonapterin, reaction of EC 5.1.99.8
Inhibitors (-): monapterin; neopterin
Crystal structure: hanging drop vapour diffusion method, co-crystallization with monapterin or neopterin, in 1.4 M sodium acetate, 0.2 M imidazole, 0.1 M sodium cacodylate (pH 6.5), at 19°C; in complex with neopterin, an analog of dihydroneoptierin, and with monapterin, to 1.7 A and 1.68 A resolution, respectively. Active site residues E22, K100, and Y54 function coordinately during catalysis
Cloning: expressed in Escherichia coli BL21(DE3) cells
Purification: DEAE-cellulose column chromatography and Bio-Gel A 0.5 m gel filtration
Names used: DHNA; FolB

Yao, L.; Yan, H.; Cukier, R.I. Mechanism of dihydroneopterin aldolase: a molecular dynamics study of the apo enzyme and its product complex (2006), J. Phys. Chem. B, 110, 1443-1456.
Organisms: Staphylococcus aureus
Subunits: octamer (x-ray crystallography)
Names used: DHNA

Dittrich, S.; Mitchell, S.L.; Blagborough, A.M.; Wang, Q.; Wang, P.; Sims, P.F.; Hyde, J.E. An atypical orthologue of 6-pyruvoyltetrahydropterin synthase can provide the missing link in the folate biosynthesis pathway of malaria parasites (2008), Mol. Microbiol., 67, 609-618.
Organisms: Escherichia coli, no activity in Plasmodium falciparum
Protein: BL21(DE3) [Escherichia coli]; Plasmodium falciparum cell extracts have SHMT and PPPK-DHPS but not DHNA activities [no activity in Plasmodium falciparum]
Natural substrates and products: 7,8-dihydroneopterin -> 6-hydroxymethyl-7,8-dihydropterin + glycolaldehyde [Escherichia coli]
Application: medicine (drugs targeting folate metabolism have long been used as highly successful antimicrobial and anticancer agents) [Escherichia coli]
Names used: DHNA [Escherichia coli]; dihydroneopterin aldolase [Escherichia coli]

Hyde, J.E.; Dittrich, S.; Wang, P.; Sims, P.F.; de Crecy-Lagard, V.; Hanson, A.D. Plasmodium falciparum: a paradigm for alternative folate biosynthesis in diverse microorganisms? (2008), Trends Parasitol., 24, 502-508.
Organisms: Plasmodium falciparum
Natural substrates and products: 7,8-dihydroneopterin -> 6-hydroxymethyl-7,8-dihydropterin + glycolaldehyde
Names used: DHNA; dihydroneopterin aldolase

Pribat, A.; Jeanguenin, L.; Lara-Nunez, A.; Ziemak, M.J.; Hyde, J.E.; de Crecy-Lagard, V.; Hanson, A.D. 6-Pyruvoyltetrahydropterin synthase paralogs replace the folate synthesis enzyme dihydroneopterin aldolase in diverse bacteria (2009), J. Bacteriol., 191, 4158-4165.
Organisms: Escherichia coli, Escherichia coli MG1655
Natural substrates and products: 7,8-dihydroneopterin -> 6-hydroxymethyl-7,8-dihydropterin + glycolaldehyde [Escherichia coli, Escherichia coli MG1655]
Function: malfunction (6-pyruvoyltetrahydropterin synthase paralogs with an active-site glutamate (designated PTPS-III proteins) can functionally replace FolB in vivo) [Escherichia coli]
Cloning: expressed in Escherichia coli folB deletant cells [Escherichia coli]
Names used: FolB [Escherichia coli]

Waller, J.C.; Akhtar, T.A.; Lara-Nunez, A.; Gregory, J.F.; McQuinn, R.P.; Giovannoni, J.J.; Hanson, A.D. Developmental and feedforward control of the expression of folate biosynthesis genes in tomato fruit (2010), Mol. Plant, 3, 66-77.
Organisms: Solanum lycopersicum
Protein: cultivar MicroTom
Substrates and products: 7,8-dihydroneopterin => 6-hydroxymethyl-7,8-dihydropterin + glycolaldehyde
Expression: up-regulated (DHNA expression is significantly elevated only in fruit overexpressing GCHI (and accumulating pterins))
Source tissue: fruit
Names used: DHNA

Almeida, R.; Loss, O.; Colabardini, A.; Brown, N.; Bignell, E.; Savoldi, M.; Pantano, S.; Goldman, M.; Arst Jr., E.; Goldman, G. Genetic bypass of Aspergillus nidulans crzA function in calcium homeostasis (2013), G3 (Bethesda), 3, 1129-1141.
Organisms: Aspergillus nidulans
Function: physiological function (in isoform folA1 conditional mutant germlings incubated at 30°C for 16 h, the number of nuclei at is comparable with that of wild type germlings. At the restrictive temperature of 44°C, however, 60% of the conidiospores have a single nucleus while wild-type germlings normally undergo two or three nuclear divisions under these conditions. Mutant cells exit from M phase, arrest at 44°C, traverse mitosis and G1 phase, and arrest in S phase in the presence of hydroxyurea. The addition of 1.8 mM folic acid does not improve growth of folA1 mutant strains at 44°C, nor does it improve their growth at 30°C. A mutation in folA can suppress fungal transcription factor crzAD calcium toxicity)
Names used: folA

Czekster, C.M.; Blanchard, J.S. One substrate, five products: reactions catalyzed by the dihydroneopterin aldolase from Mycobacterium tuberculosis (2012), J. Am. Chem. Soc., 134, 19758-19771.
Organisms: Mycobacterium tuberculosis
Protein: folB (P9WNC5)
Substrates and products: 6-hydroxymethyl-7,8-dihydropterin + glycolaldehyde <=> 7,8-dihydroneopterin + 7,8-dihydromonapterin (product: reaction is reversible, and C-C bond formation has both 7,8-dihydroneopterin and 7,8-dihydromonapterin as products plus 7,8-dihydroxanthopterin); 7,8-dihydromonapterin <=> 6-hydroxymethyl-7,8-dihydropterin + glycolaldehyde; 7,8-dihydroneopterin <=> 6-hydroxymethyl-7,8-dihydropterin + glycolaldehyde; enzyme can utilize both dihydroneopterin and 7,8-dihydromonapterin as substrates to generate 6-hydroxymethyl-7,8-dihydropterin. The reaction generates three different pterin products, one of which is not produced by other wild-type dihydroneopterin aldolases. The enzyme-substrate complex partitions 51% in the first turnover to form the aldolase products, 24% to the epimerase product and 25% to the oxygenase products. The aldolase reaction is strongly pH dependent. Chemistry is rate limiting for the aldolase reaction, and two protons and a likely solvent contribution are involved in formation and breakage of a common intermediate
Metals and ions: no metal required
KM: 0.00016 mM for 7,8-dihydroneopterin (pH 7.0, 22°C); 0.00017 mM for 7,8-dihydromonapterin (pH 7.0, 22°C)
kcat: 0.0054 s-1 for 7,8-dihydroneopterin (pH 7.0, 22°C); 0.006 s-1 for 7,8-dihydromonapterin (pH 7.0, 22°C)
kcat/KM: 36 mM-1 s-1 for 7,8-dihydroneopterin (pH 7.0, 22°C); 38 mM-1 s-1 for 7,8-dihydromonapterin (pH 7.0, 22°C)
Subunits: tetramer (apo-enzyme, 4 * 16585, and octamer for 7,8-dihydroxanthopterin-bound form, 8 * 16585, mass spectrometry)
Molecular weight: 16585 Da (apo-enzyme, 4 * 16585, and octamer for 7,8-dihydroxanthopterin-bound form, 8 * 16585, mass spectrometry); 62300 Da (apo-enzyme, mass spectrometry)
Names used: DHNA; FolB; Rv3607c

Falcao, V.C.; Villela, A.D.; Rodrigues-Junior, V.S.; Pissinate, K.; Eichler, P.; Pinto, A.F.; Basso, L.A.; Santos, D.S.; Bizarro, C.V. Validation of Mycobacterium tuberculosis dihydroneopterin aldolase as a molecular target for anti-tuberculosis drug development (2017), Biochem. Biophys. Res. Commun., 485, 814-819 .
Organisms: Mycobacterium tuberculosis, Mycobacterium tuberculosis H37Rv
Protein: fabD (P9WNG5) [Mycobacterium tuberculosis, Mycobacterium tuberculosis H37Rv]
Natural substrates and products: 6-hydroxymethyl-7,8-dihydropterin + glycolaldehyde <=> 7,8-dihydroneopterin + 7,8-dihydromonapterin [Mycobacterium tuberculosis, Mycobacterium tuberculosis H37Rv]; 7,8-dihydroneopterin <=> 6-(hydroxymethyl)-7,8-dihydropterin + glycolaldehyde [Mycobacterium tuberculosis, Mycobacterium tuberculosis H37Rv]
Variants: K99A (inactive) [Mycobacterium tuberculosis]; Y54F (inactive) [Mycobacterium tuberculosis]
Subunits: x * 14412, calculated from amino acid sequence [Mycobacterium tuberculosis]
Cloning: expressed in Escherichia coli BL21(DE3) cells [Mycobacterium tuberculosis]
Names used: dihydroneopterin aldolase/epimerase [Mycobacterium tuberculosis]; FolB [Mycobacterium tuberculosis]; Rv3607c [Mycobacterium tuberculosis]

Blaszczyk, J.; Lu, Z.; Li, Y.; Yan, H.; Ji, X. Crystallographic and molecular dynamics simulation analysis of Escherichia coli dihydroneopterin aldolase (2014), Cell Biosci., 4, 52 .
Organisms: Escherichia coli
Protein: folB (P0AC16)
Natural substrates and products: 6-hydroxymethyl-7,8-dihydropterin + glycolaldehyde <=> 7,8-dihydroneopterin + 7,8-dihydromonapterin; 7,8-dihydroneopterin <=> 6-(hydroxymethyl)-7,8-dihydropterin + glycolaldehyde
Crystal structure: hanging drop vapor diffusion method, using 4.0 M sodium formate (pH 7.0)
Names used: DHNA

Wang, Y.; Xu, H.; Grochowski, L.L.; White, R.H. Biochemical characterization of a dihydroneopterin aldolase used for methanopterin biosynthesis in methanogens (2014), J. Bacteriol., 196, 3191-3198 .
Organisms: Methanocaldococcus jannaschii, Methanocaldococcus jannaschii MJ0408
Natural substrates and products: 6-hydroxymethyl-7,8-dihydropterin + glycolaldehyde <=> 7,8-dihydroneopterin + 7,8-dihydromonapterin [Methanocaldococcus jannaschii, Methanocaldococcus jannaschii MJ0408]; 7,8-dihydroneopterin <=> 6-(hydroxymethyl)-7,8-dihydropterin + glycolaldehyde [Methanocaldococcus jannaschii, Methanocaldococcus jannaschii MJ0408]
Metals and ions: the metal-independent enzyme is not influenced by Fe2+, Mn2+, Cu2+, Co2+, Ni2+, Mg2+, or Zn2+ [Methanocaldococcus jannaschii]
Inhibitors (-): not inhibited by EDTA [Methanocaldococcus jannaschii]
KM: 0.0084 mM for 7,8-dihydroneopterin (mutant enzyme Q61A, at pH 7.6 and 70°C) [Methanocaldococcus jannaschii]; 0.0099 mM for 7,8-dihydroneopterin (wild type enzyme, at pH 7.6 and 70°C) [Methanocaldococcus jannaschii]; 0.011 mM for 7,8-dihydroneopterin (mutant enzyme Y111F, at pH 7.6 and 70°C) [Methanocaldococcus jannaschii]; 0.021 mM for 7,8-dihydroneopterin (mutant enzyme H35N, at pH 7.6 and 70°C) [Methanocaldococcus jannaschii]; 0.03 mM for 7,8-dihydroneopterin (mutant enzyme Y78F, at pH 7.6 and 70°C) [Methanocaldococcus jannaschii]; 0.0645 mM for 7,8-dihydroneopterin (wild type enzyme, at pH 7.6 and 25°C) [Methanocaldococcus jannaschii]; 0.25 mM for 7,8-dihydroneopterin (Km above 0.25 mM, mutant enzyme E25Q, at pH 7.6 and 70°C) [Methanocaldococcus jannaschii]
kcat: 0.048 s-1 for 7,8-dihydroneopterin (mutant enzyme Q61A, at pH 7.6 and 70°C) [Methanocaldococcus jannaschii]; 0.054 s-1 for 7,8-dihydroneopterin (mutant enzyme Y78F, at pH 7.6 and 70°C) [Methanocaldococcus jannaschii]; 0.055 s-1 for 7,8-dihydroneopterin (mutant enzyme H35N, at pH 7.6 and 70°C) [Methanocaldococcus jannaschii]; 0.07 s-1 for 7,8-dihydroneopterin (wild type enzyme, at pH 7.6 and 25°C) [Methanocaldococcus jannaschii]; 0.64 s-1 for 7,8-dihydroneopterin (mutant enzyme Y111F, at pH 7.6 and 70°C) [Methanocaldococcus jannaschii]; 0.68 s-1 for 7,8-dihydroneopterin (mutant enzyme E25Q, at pH 7.6 and 70°C) [Methanocaldococcus jannaschii]; 1 s-1 for 7,8-dihydroneopterin (wild type enzyme, at pH 7.6 and 70°C) [Methanocaldococcus jannaschii]
kcat/KM: 1.1 mM-1 s-1 for 7,8-dihydroneopterin (wild type enzyme, at pH 7.6 and 25°C) [Methanocaldococcus jannaschii]; 1.8 mM-1 s-1 for 7,8-dihydroneopterin (mutant enzyme Y78F, at pH 7.6 and 70°C) [Methanocaldococcus jannaschii]; 2.6 mM-1 s-1 for 7,8-dihydroneopterin (mutant enzyme H35N, at pH 7.6 and 70°C) [Methanocaldococcus jannaschii]; 2.7 mM-1 s-1 for 7,8-dihydroneopterin (Km below 2.7 1/sec*mM, mutant enzyme E25Q, at pH 7.6 and 70°C) [Methanocaldococcus jannaschii]; 5.7 mM-1 s-1 for 7,8-dihydroneopterin (mutant enzyme Q61A, at pH 7.6 and 70°C) [Methanocaldococcus jannaschii]; 58 mM-1 s-1 for 7,8-dihydroneopterin (mutant enzyme Y111F, at pH 7.6 and 70°C) [Methanocaldococcus jannaschii]; 100 mM-1 s-1 for 7,8-dihydroneopterin (wild type enzyme, at pH 7.6 and 70°C) [Methanocaldococcus jannaschii]
Variants: E25Q (the mutation causes a more than 25fold increase in Km value) [Methanocaldococcus jannaschii]; H35N (the mutant shows an about 20fold decreases in kcat value) [Methanocaldococcus jannaschii]; Q61A (the mutant shows an about 20fold decreases in kcat value) [Methanocaldococcus jannaschii]; Y111F (the mutation causes a 40% decrease in kcat value) [Methanocaldococcus jannaschii]; Y78F (the mutant shows an about 20fold decreases in kcat value) [Methanocaldococcus jannaschii]
Subunits: x * 14000, SDS-PAGE [Methanocaldococcus jannaschii]
pH optimum: 7.5-8.5 [Methanocaldococcus jannaschii]
pH stability: 10.5 (there is no protein aggregation or precipitation observed when proteins are incubated for 10 min at 70°C in 25mM tricine-CAPS-TES buffer at pH 10.5) [Methanocaldococcus jannaschii]
Thermal stability: 80 °C (the enzyme retains its activity following heating at 80°C for 20 min) [Methanocaldococcus jannaschii]
Purification: MonoQ anion exchange column chromatography and gel filtration [Methanocaldococcus jannaschii]
Names used: DHNA [Methanocaldococcus jannaschii]; MptD [Methanocaldococcus jannaschii]

Pandey, D.K.; Kumar, A.; Rathore, J.S.; Singh, N.; Chaudhary, B. Recombinant overexpression of dihydroneopterin aldolase catalyst potentially regulates folate-biofortification (2017), J. Basic Microbiol., 57, 517-524 .
Organisms: Escherichia coli
Protein: folB (P0AC16)
Natural substrates and products: 7,8-dihydroneopterin -> 6-(hydroxymethyl)-7,8-dihydropterin + glycolaldehyde
Subunits: x * 14000, SDS-PAGE
Cloning: expressed in Escherichia coli BL-21(DE3) cells and in Nicotiana tabacum
Purification: Ni-NTA column chromatography
Names used: DHNA

Czeczot, A.M.; Roth, C.D.; Ducati, R.G.; Pissinate, K.; Rambo, R.S.; Timmers, L.F.S.M.; Abbadi, B.L.; Macchi, F.S.; Pestana, V.Z.; Basso, L.A.; Machado, P.; Bizarro, C.V. 8-Mercaptoguanine-based inhibitors of Mycobacterium tuberculosis dihydroneopterin aldolase synthesis, invitro inhibition and docking studies (2021), J. Enzyme Inhib. Med. Chem., 36, 847-855.
Organisms: Mycobacterium tuberculosis, Mycobacterium tuberculosis H37Rv
Protein: folB (P9WNC5) [Mycobacterium tuberculosis, Mycobacterium tuberculosis H37Rv]
Natural substrates and products: 7,8-dihydroneopterin -> 6-(hydroxymethyl)-7,8-dihydropterin + glycolaldehyde [Mycobacterium tuberculosis, Mycobacterium tuberculosis H37Rv]
Inhibitors (-): 2-amino-8-(benzylsulfanyl)-1,9-dihydro-6H-purin-6-one (non-competitive inhibitor) [Mycobacterium tuberculosis]; 2-amino-8-[(2-oxo-2-phenylethyl)sulfanyl]-1,9-dihydro-6H-purin-6-one [Mycobacterium tuberculosis]; 2-amino-8-[[(2-chlorophenyl)methyl]sulfanyl]-1,9-dihydro-6H-purin-6-one [Mycobacterium tuberculosis]; 2-amino-8-[[(2-fluorophenyl)methyl]sulfanyl]-1,9-dihydro-6H-purin-6-one [Mycobacterium tuberculosis]; 2-amino-8-[[(3,4-dichlorophenyl)methyl]sulfanyl]-1,9-dihydro-6H-purin-6-one [Mycobacterium tuberculosis]; 2-amino-8-[[(4-bromophenyl)methyl]sulfanyl]-1,9-dihydro-6H-purin-6-one [Mycobacterium tuberculosis]; 2-amino-8-[[(4-chlorophenyl)methyl]sulfanyl]-1,9-dihydro-6H-purin-6-one [Mycobacterium tuberculosis]; 2-amino-8-[[(4-fluorophenyl)methyl]sulfanyl]-1,9-dihydro-6H-purin-6-one [Mycobacterium tuberculosis]; 2-amino-8-[[(naphthalen-2-yl)methyl]sulfanyl]-1,9-dihydro-6H-purin-6-one [Mycobacterium tuberculosis]; 2-amino-8-[[2-(2-methoxyphenyl)-2-oxoethyl]sulfanyl]-1,9-dihydro-6H-purin-6-one [Mycobacterium tuberculosis]; 2-amino-8-[[2-(4-chlorophenyl)-2-oxoethyl]sulfanyl]-1,9-dihydro-6H-purin-6-one (non-competitive inhibitor) [Mycobacterium tuberculosis]; 2-[(2-amino-6-oxo-6,9-dihydro-1H-purin-8-yl)sulfanyl]-N-(4-bromophenyl)acetamide (competitive inhibitor) [Mycobacterium tuberculosis]; 2-[(2-amino-6-oxo-6,9-dihydro-1H-purin-8-yl)sulfanyl]-N-(4-chlorophenyl)acetamide [Mycobacterium tuberculosis]; 2-[(2-amino-6-oxo-6,9-dihydro-1H-purin-8-yl)sulfanyl]-N-(4-fluorophenyl)acetamide [Mycobacterium tuberculosis]; 2-[(2-amino-6-oxo-6,9-dihydro-1H-purin-8-yl)sulfanyl]-N-(4-heptylphenyl)acetamide (non-competitive inhibitor) [Mycobacterium tuberculosis]; 2-[(2-amino-6-oxo-6,9-dihydro-1H-purin-8-yl)sulfanyl]-N-(4-propylphenyl)acetamide [Mycobacterium tuberculosis]; 2-[(2-amino-6-oxo-6,9-dihydro-1H-purin-8-yl)sulfanyl]-N-(naphthalen-2-yl)acetamide [Mycobacterium tuberculosis]; 2-[(2-amino-6-oxo-6,9-dihydro-1H-purin-8-yl)sulfanyl]-N-benzylacetamide [Mycobacterium tuberculosis]; 2-[(2-amino-6-oxo-6,9-dihydro-1H-purin-8-yl)sulfanyl]-N-phenylacetamide [Mycobacterium tuberculosis]
IC50: 0.0003 mM for 2-amino-8-(benzylsulfanyl)-1,9-dihydro-6H-purin-6-one (non-competitive inhibitor, 25°C, pH 8.0) [Mycobacterium tuberculosis]; 0.0003 mM for 2-amino-8-[[2-(4-chlorophenyl)-2-oxoethyl]sulfanyl]-1,9-dihydro-6H-purin-6-one (non-competitive inhibitor, 25°C, pH 8.0) [Mycobacterium tuberculosis]; 0.0004 mM for 2-[(2-amino-6-oxo-6,9-dihydro-1H-purin-8-yl)sulfanyl]-N-(4-heptylphenyl)acetamide (non-competitive inhibitor, 25°C, pH 8.0) [Mycobacterium tuberculosis]; 0.0005 mM for 2-[(2-amino-6-oxo-6,9-dihydro-1H-purin-8-yl)sulfanyl]-N-(4-bromophenyl)acetamide (competitive inhibitor, 25°C, pH 8.0) [Mycobacterium tuberculosis]; 0.0007 mM for 2-[(2-amino-6-oxo-6,9-dihydro-1H-purin-8-yl)sulfanyl]-N-(naphthalen-2-yl)acetamide (25°C, pH 8.0) [Mycobacterium tuberculosis]; 0.0008 mM for 2-[(2-amino-6-oxo-6,9-dihydro-1H-purin-8-yl)sulfanyl]-N-(4-chlorophenyl)acetamide (25°C, pH 8.0) [Mycobacterium tuberculosis]; 0.0009 mM for 2-amino-8-[(2-oxo-2-phenylethyl)sulfanyl]-1,9-dihydro-6H-purin-6-one (25°C, pH 8.0) [Mycobacterium tuberculosis]; 0.0009 mM for 2-[(2-amino-6-oxo-6,9-dihydro-1H-purin-8-yl)sulfanyl]-N-(4-propylphenyl)acetamide (25°C, pH 8.0) [Mycobacterium tuberculosis]; 0.0013 mM for 2-amino-8-[[(naphthalen-2-yl)methyl]sulfanyl]-1,9-dihydro-6H-purin-6-one (25°C, pH 8.0) [Mycobacterium tuberculosis]; 0.0013 mM for 2-amino-8-[[2-(2-methoxyphenyl)-2-oxoethyl]sulfanyl]-1,9-dihydro-6H-purin-6-one (25°C, pH 8.0) [Mycobacterium tuberculosis]; 0.002 mM for 2-[(2-amino-6-oxo-6,9-dihydro-1H-purin-8-yl)sulfanyl]-N-(4-fluorophenyl)acetamide (25°C, pH 8.0) [Mycobacterium tuberculosis]; 0.0022 mM for 2-amino-8-[[(4-chlorophenyl)methyl]sulfanyl]-1,9-dihydro-6H-purin-6-one (25°C, pH 8.0) [Mycobacterium tuberculosis]; 0.0022 mM for 2-[(2-amino-6-oxo-6,9-dihydro-1H-purin-8-yl)sulfanyl]-N-phenylacetamide (25°C, pH 8.0) [Mycobacterium tuberculosis]; 0.003 mM for 2-amino-8-[[(4-bromophenyl)methyl]sulfanyl]-1,9-dihydro-6H-purin-6-one (25°C, pH 8.0) [Mycobacterium tuberculosis]; 0.0042 mM for 2-amino-8-[[(2-chlorophenyl)methyl]sulfanyl]-1,9-dihydro-6H-purin-6-one (25°C, pH 8.0) [Mycobacterium tuberculosis]; 0.0055 mM for 2-amino-8-[[(3,4-dichlorophenyl)methyl]sulfanyl]-1,9-dihydro-6H-purin-6-one (25°C, pH 8.0) [Mycobacterium tuberculosis]; 0.0071 mM for 2-amino-8-(benzylsulfanyl)-1,9-dihydro-6H-purin-6-one (25°C, pH 8.0) [Mycobacterium tuberculosis]; 0.008 mM for 2-amino-8-[[(2-fluorophenyl)methyl]sulfanyl]-1,9-dihydro-6H-purin-6-one (25°C, pH 8.0) [Mycobacterium tuberculosis]; 0.008 mM for 2-amino-8-[[(4-fluorophenyl)methyl]sulfanyl]-1,9-dihydro-6H-purin-6-one (25°C, pH 8.0) [Mycobacterium tuberculosis]; 0.0123 mM for 2-[(2-amino-6-oxo-6,9-dihydro-1H-purin-8-yl)sulfanyl]-N-benzylacetamide (25°C, pH 8.0) [Mycobacterium tuberculosis]
Function: drug target (the FolB protein is essential for survival of Mycobacterium tuberculosis and represents an important molecular target for drug development) [Mycobacterium tuberculosis]; physiological function (the FolB protein is essential for survival of Mycobacterium tuberculosis and represents an important molecular target for drug development) [Mycobacterium tuberculosis]
Subunits: octamer [Mycobacterium tuberculosis]
Names used: DHNA [Mycobacterium tuberculosis]; FolB protein [Mycobacterium tuberculosis]